Drug group: Coumarin anticoagulant
KEGG drug group DG01708
Also called: Vitamin K antagonist

[Class]
Blood modifier agent
DG01950  Antithrombotic agent

[Members]
Dicumarol type coumarin derivative
D03798  Dicumarol (USAN); Dicoumarol (INN)
D05457  Phenprocoumon (USAN/INN)
D07064  Acenocoumarol (INN)
D07131  Ethyl biscoumacetate (INN)
D07137  Tioclomarol (INN)
D09807  Difethiarol (JAN)
Phenindion type coumarin derivative
D08354  Phenindione (INN)
D07135  Clorindione (INN)
D07136  Diphenadione (INN)
D07969  Fluindione (INN)
D03164  Bromindione (USAN/INN)
D07457  Anisindione (INN)
Warfarin and analog
DG00149  Warfarin
D08682  Warfarin (INN)
D00564  Warfarin sodium (USP)  <US>
D01280  Warfarin potassium (JP19)  <JP>
DG01390  Tecarfarin
D09676  Tecarfarin (USAN/INN)
D09677  Tecarfarin sodium (USAN)
Cloricromen
D07139  Cloricromen (INN)
D07736  Cloricromen hydrohloride
